KLHL13: innate immunity interactions
Curated in InnateDB. Organism: Homo sapiens.

CUL3 physically associates with KLHL13 (physical association). anti tag coimmunoprecipitation, epithelial cell, embryonic kidney cell line, PMID 21145461